Candidate Homo sapiens genes, from OCR of the figure and alias matching: NLRP3, ATG5, ATG16L1, ATG12

Caption: The mechanism of Z. morio hemolymph in anti-mastitis and improved blood milk barrier integrity. Z. morio hemolymph alleviates E. coli-induced inflammatory response of mammary gland through restraining NLRP3 signaling pathway and promoting ATG5/ATG16L1-mediated autophagy signaling pathway, and Z. morio hemolymph also enhances the integrity of blood-milk barrier via regulating the expression of TJs including Claudin-3, Occludin and ZO-1.
Paper: Z. morio Hemolymph Relieves E. coli-Induced Mastitis by Inhibiting Inflammatory Response and Repairing the Blood–Milk Barrier. Yunjing Zou, et al. Int J Mol Sci. 2022 Nov;23(21):13279. PMC9657162, F8
Pathway figure: Z. morio Hemolymph Relieves E. coli-Induced Mastitis by Inhibiting Inflammatory Response and Repairing the Blood–Milk Barrier
